Reaction class: C5x-C8y:*-*:C2x+C2y+O5x-C8x+C8y+O1a; C5x-C8y:O5x+*-*+N2b:C2x+C2y-C8x+C8y
KEGG reaction class RC03020 (atom-type changes at the reaction centre, the different atoms and the matched atoms)

[Substrate-product pairs]
4-Methyl-5-nitrocatechol / 2-Hydroxy-5-methylquinone

[Reactions]
4-Methyl-5-nitrocatechol + NADPH + Oxygen + H+ <=> 2-Hydroxy-5-methylquinone + NADP+ + Nitrite + H2O (R09234)
4-Methyl-5-nitrocatechol + NADH + Oxygen + H+ <=> 2-Hydroxy-5-methylquinone + NAD+ + Nitrite + H2O (R11150)

[Pathways]
Nitrotoluene degradation (rn00633)
Microbial metabolism in diverse environments (rn01120)

[Orthologs]
4-methyl-5-nitrocatechol 5-monooxygenase [EC:1.14.13.210] (K21683)
